# dissimilatory sulfite reductase beta subunit
KEGG ortholog K11181
Symbol: dsrB
EC: 1.8.1.22

Reactions catalysed
* Trithionate + HO- + NAD+ + 2 H2O <=> 3 HSO3- + NADH + H+ (R00295)
* Protein-trisulfide + NAD+ + 3 H2O <=> Protein dithiol + Sulfite + NADH + H+ (R00861)
* 2,4-Diamino-6-hydroxylaminotoluene <=> 2,4,6-Triaminotoluene (R08035)

Pathways
* Nitrotoluene degradation (map00633)
* Sulfur metabolism (map00920)
* Metabolic pathways (map01100)
* Microbial metabolism in diverse environments (map01120)
* Sulfur cycle (map01320)

Modules
* Dissimilatory sulfate reduction, sulfate => H2S (M00596)

Functional classification
* Enzymes > 1. Oxidoreductases > 1.8  Acting on a sulfur group of donors > 1.8.1  With NAD+ or NADP+ as acceptor > 1.8.1.22  dissimilatory sulfite reductase system

Cross-references
* COG: COG2221
* GO: 0018551

References
* Pott AS and Dahl C. Sirohaem sulfite reductase and other proteins encoded by genes at the dsr locus of Chromatium vinosum are involved in the oxidation of intracellular sulfur. Microbiology 144 ( Pt 7):1881-94 (1998) PMID:9695921
